Reaction: (R)-3-hydroxydecanoyl-ACP (CHEBI:137447) => water (CHEBI:15377) + 3-Decanoyl-[acyl-carrier protein] (CHEBI:1480)

Catalytic residues:
- Gly80 (Gly79 in PDB 1mkb chain A, CATH 3.10.129.10), main-N: electrostatic stabiliser, hydrogen bond donor
- Asp85 (Asp84 in PDB 1mkb chain B, CATH 3.10.129.10): hydrogen bond donor, proton acceptor, proton donor
- His71 (His70 in PDB 1mkb chain A, CATH 3.10.129.10): hydrogen bond acceptor, hydrogen bond donor, proton acceptor, proton donor
- Val77 (Val76 in PDB 1mkb chain A, CATH 3.10.129.10), main-C: activator, electrostatic stabiliser, hydrogen bond acceptor
- Cys81 (Cys80 in PDB 1mkb chain A, CATH 3.10.129.10), main-N: electrostatic stabiliser, hydrogen bond donor

Mechanism proposal 1 (rating 3 of 3): The two base hypothesis for the dehydration reaction proceeds as follows: His70 deprotonates the substrate, initiating double bond rearrangement and the formation of an oxyanion. The oxyanion collapses, initiating double bond rearrangement and the elimination of water with concomitant deprotonation of Asp84B. Peptide dipoles from Gly79 and Cys80 at the N terminus of the central alpha helix (alpha 3) may provide stabilisation to the presumed enol/enolate intermediate and to the leaving hydroxyl group. His70 in the free enzyme donates a proton in a hydrogen bond, to the backbone carbonyl of Val76. This is consistent with the catalytic role for histidine, because this results in a basic lone pair of electrons. The hydrogen bond also positions the imidazole ring rather precisely. Thus we infer that His70 is in the correct tautomeric state and optimal orientation for catalysis in the free enzyme.
Step 1. His70 deprotonates the substrate, initiating double bond rearrangement and the formation of an oxyanion.
Step 2. The oxyanion collapses, initiating double bond rearrangement and the elimination of water with concomitant deprotonation of Asp84B.
Step 3. The enzyme is able to catalyse the isomerisation of the trans double bond, shown here, to the cis geometric isomer.
Chemical components: intermediate terminated, overall product formed, unimolecular elimination by the conjugate base, intermediate collapse, assisted keto-enol tautomerisation, dehydration, overall reactant used, intermediate formation, proton transfer
References: doi:10.1021/ja00277a040; (PMID:23174186); doi:10.1074/jbc.271.44.27795; (PMID:8805534)

The enzyme is 3-hydroxydecanoyl-[acyl-carrier-protein] dehydratase (EC 4.2.1.59), M-CSA entry 10. Reference protein: fabA (P0A6Q3) of Escherichia coli (strain K12).
In Escherichia coli, the enzyme beta-hydroxydecanoyl thiol ester dehydrase is responsible for the key step, where an unsaturated intermediate in the biosynthetic pathway of saturated fatty acids is intercepted and shunted into the pathway leading to unsaturated products. Dehydrase catalyses two reactions on fatty acid thiol esters of acyl carrier protein (ACP): the dehydration of (R)-3-hydroxydecanoyl-ACP to (E)-2-decenoyl-ACP, a reaction that also occurs in the elongation of saturated fatty acids; and the isomerization of (E)-2-decenoyl-ACP to (Z)-3-decenoyl-ACP. (E)-2-decenoyl-ACP can be reduced to decanoyl-ACP, which is elongated to the usual saturated fatty acids; in contrast, the cis (Z) double bond of (Z)-3-decenoyl-ACP is retained through the further cycles of fatty-acid elongation. The isomerisation catalysed by dehydrase is an allylic rearrangement, which is a relatively simple, single-substrate reaction. Both the dehydration and isomerization reactions seem to occur in the same active site. 3-hydroxydecanoyl-[acyl-carrier protein] dehydratase (dehydrase) is required for the biosynthesis of unsaturated fatty acids, by shunting a 10-carbon intermediate from the saturated fatty acid pathway into the unsaturated fatty acid pathway. Dehydratase catalyses dehydration and isomerisation reactions by a mechanism that does not involve metals or other cofactors, unlike the majority of the enzymes that catalyse similar reactions. The catalytic site is isolated from solution and is predominantly hydrophobic apart from histidine (A HIS 70) and aspartic acid (B ASP 84), which together are proposed to catalyse the reactions. The reactions take place in a bifunctional active site.
